Schematic model for MMP24 expression promoted by extracellular matrix (ECM) stiffening
MMP24 as a Target of YAP Is a Potential Prognostic Factor in Cancer Patients. Wataru Sugimoto, et al. Bioengineering (Basel). 2020 Mar;7(1):18. PMC7148509, F6

Schematic model for MMP24 expression promoted by extracellular matrix (ECM) stiffening. Integrins bind to ECM and induce the formation of focal adhesions, leading to actin polymerization via the activation of Rho GTPases such as Rho, Rac, and Cdc42. Rho GTPases also induce activation of myosin via activation of ROCK. Actomyosin contraction enhances activation of this integrin signaling pathway via conformational change of the proteins as mechanosensors including integrins and talin in an ECM stiffness-dependent manner. Increase in the number of actin filaments promotes YAP nuclear translocation, resulting in induction of ROCK2 and MMP24 expression via TEAD activation. MMP24 expression attenuates the progression of various types of cancers such as breast cancer, lung cancer, and renal cancer.

Candidate Homo sapiens genes, from OCR of the figure and alias matching: MMRN1, ROCK2, ROCK1, MMP24, YY1AP1
